# Thrombocythemia, Essential
Organism: Homo sapiens
Source: DisGeNet, disease

Members (12):
- CALR, FGF2, IFNA2, JAK2, MPL, PDGFA, PDGFB, SH2B3, TET2, TGFB1, THPO, TP53